Caption: Molecular oxidative stress response of P. xenovorans LB400 during exposure to paraquat and H2O2. Green arrows indicate upregulation of genes and/or proteins, while red arrows indicate downregulation. Dashed arrows indicate the transport of O2, H2O2 and paraquat through the cell membranes. Dotted arrow indicates Fenton reaction, a process during which metal ions (mainly Fe2+) react with H2O2 forming hydroxyl radical. Glucose is converted into gluconate 6-phosphate (gluconate-6P) by glucokinase and the Pentose Phosphate (PP) pathway. Blue arrow indicates the transformation of the gluconate-6P to glyceraldehyde-3-phosphate (G3P) and pyruvate via the Entner–Doudoroff pathway. Purple arrow indicates the conversion of G3P into pyruvate via the lower Embden–Meyerhof–Parnas (EMP) pathway. OM outer membrane, PS periplasmic space, IM inner membrane, FumC/fumC fumarate hydratase C, AcnB aconitate hydratase, hpf high potential Fe-S protein, trxB1 thioredoxin 1, trxB2 thioredoxin 2, fpr flavodoxin/ferredoxin NADP oxidoreductase, sodB1 superoxide dismutase, DnaK GroEL and GroES, molecular chaperones, Hsp20 heat shock protein, UspA universal stress protein, ahpC1D1 and ahpC2F alkyl hydroperoxide reductases, katE catalase, DpsA ferritin protein of the DPS family, Gst/gstA1 glutathione S-transferase, Ohr organic hydroperoxide resistance protein, OhrR organic hydroperoxide resistance transcriptional regulator, MetF 5,10-methylenetetrahydrofolate reductase
Paper: The OxyR and SoxR transcriptional regulators are involved in a broad oxidative stress response in Paraburkholderia xenovorans LB400. Valentina Méndez, et al. Biol Res. 2022;55:7. PMC8859910, F8
Pathway figure: OxyR and SoxR transcriptional regulators are involved in a broad oxidative stress response in Paraburkholderia xenovorans LB400
